Organism: Thermococcus sibiricus (strain DSM 12597 / MM 739)

Sub-pathway: FAD from FMN
Step 1 of 1: FAD synthase, gene ribL (TSIB_1332), UniProt C6A439, EC 2.7.7.2
  FMN + ATP + H(+) = FAD + diphosphate [RHEA:17237]
  Cofactors: a divalent metal cation
  Function: Catalyzes the transfer of the AMP portion of ATP to flavin mononucleotide (FMN) to produce flavin adenine dinucleotide (FAD) coenzyme.
  Evidence for the pathway: by sequence model

Pathway: FAD biosynthesis (cofactor biosynthesis) in Thermococcus sibiricus (strain DSM 12597 / MM 739).
